MNXR156817: Exchange of Hexadecenoyl Ethanolamide, C16:1-Ethanolamide (Delta 9)

Reaction: N-hexadecanoylethanolamine (MNXM107548) [side 1] = N-hexadecanoylethanolamine (MNXM107548) [side 2]
Mass and charge balanced. Transport between compartments.

The same reaction in each source database:
- BiGG EX_hexdeceeth_e (Exchange of Hexadecenoyl Ethanolamide, C16:1-Ethanolamide (Delta 9)): Hexadecenoyl Ethanolamide, C16:1-Ethanolamide (Delta 9) [model boundary] = Hexadecenoyl Ethanolamide, C16:1-Ethanolamide (Delta 9) [extracellular]
- BiGG EX_pmeth_e (Exchange of Palmitoylethanolamide): Palmitoylethanolamide [model boundary] = Palmitoylethanolamide [extracellular]
